Soyasapogenol E (cpd17551) in ModelSEED biochemistry

formula C30H48O3, charge 0; SMILES CC1(C)CC(=O)[C@]2(C)CC[C@]3(C)C(=CC[C@@H]4[C@@]5(C)CC[C@H](O)[C@](C)(CO)[C@@H]5CC[C@]43C)[C@@H]2C1; InChIKey FNRBOAGVUNHDIL-LMZUXBMISA-N

Synonyms: (3beta)-3,24-dihydroxyolean-12-en-22-one; soyasapogenol-E

KEGG C17420; MetaCyc CPD-9482; ChEBI 62444

Consumed in:
- Soyasapogenol E + UDP-GLUCOSE <=> UDP + Soyasapogenol-E-Monoglucosides (rxn25321, EC 2.4.1.-)
- UDP-glucose + Soyasapogenol E <=> UDP + H+ + 3-Glc-soyasapogenol E (rxn37402, EC 2.4.1.-)
- UDP-glucose + Soyasapogenol E <=> UDP + H+ + 23-Glc-soyasapogenol E (rxn37403, EC 2.4.1.-)
- UDPglucuronate + Soyasapogenol E <=> UDP + H+ + soyasapogenol E 3-O-beta-glucuronate (rxn45284)